NDUFS1: innate immunity interactions
Curated in InnateDB. Organism: Homo sapiens.

RNF2 (RING1B) physically associates with NDUFS1 (physical association). anti bait coimmunoprecipitation, epithelial cell, prostate gland, PMID 24457600